Organism: Homo sapiens
Source: HGNC, mainclass

Members (12):
1. OSBP, OSBP2, OSBPL10, OSBPL11, OSBPL1A, OSBPL2, OSBPL3, OSBPL5, OSBPL6, OSBPL7, OSBPL8, OSBPL9

Category: Oxysterol binding proteins